Organism: Homo sapiens
Source: PhosphoSitePlus regulatory sites

Modified sites with a known effect (8):
- K52 acetylation: VLASCPKkPVSSYLR | domain HMG_box | process: transcription, induced | PMID 35278431
- S55 phosphorylation: SCPKKPVsSYLRFSK | domain HMG_box | function: protein degradation; intracellular localization | process: transcription, inhibited | other binding: DNA (disrupted) | note: localized to mitochondria,  Lon-mediated degradation | PMID 23201127
- S61 phosphorylation: VSSYLRFsKEQLPIF | domain HMG_box | process: transcription, induced | PMID 35278431
- K69 acetylation: KEQLPIFkAQNPDAK | domain HMG_box | process: transcription, induced | PMID 35278431
- K76 acetylation: KAQNPDAkTTELIRR | function: molecular association, regulation | protein binding: TOMM70A (disrupted) | note: mitochondrial biogenesis impairment | PMID 36474281
- K154 acetylation: KELTLLGkPKRPRSA | domain HMG_box_2 | process: transcription, induced | PMID 35278431
- S177 phosphorylation: FQEAKGDsPQEKLKT | domain HMG_box_2 | function: molecular association, regulation | process: transcription, inhibited | other binding: DNA (disrupted) | note: mitochondrial transcription;  supression of mitochondrial biogenesis | PMID 24768991
- K197 acetylation: KNLSDSEkELYIQHA | domain HMG_box_2 | process: transcription, induced | PMID 35278431

Protein: TFAM (transcription factor A, mitochondrial)
Protein type: DNA-binding; Transcription regulation
UniProt: Q00059
